Relations of Homo sapiens PLS3 in Comparative Toxicogenomics Database, through Pathway Commons
This database curates links between chemicals and genes. Its gene-to-gene pairs are inferred by rule, often only because both genes are linked to the same chemical, so the cited papers may not show a direct effect.

PLS3 has its expression controlled by NOG [PMID 27188386]; PARG [PMID 25628927].
PLS3 has its state changed by AQP7 [PMID 11972053, 32406909]; AQP9 [PMID 11972053, 19341753, 32406909]; AS3MT [PMID 28537708, 32406909]; CTSL [PMID 23968587, 32406909]; CXCL8 [PMID 25435355, 28238931]; FLOT1 [PMID 22669515, 25895662]; FLOT2 [PMID 22669515, 25895662]; GSTO1 [PMID 16930657, 32406909]; HSPA1A [PMID 25435355, 31730894]; OGA; PNP [PMID 12928150, 19248796, 32406909]; SLCO1B1 [PMID 16479312, 32406909].
PLS3 is affected by (-)-epigallocatechin 3-gallate [PMID 31195006]; 17beta-estradiol [PMID 20823114]; 2-methylcholine [PMID 21179406]; 5-azacytidine [PMID 20823114]; Bisphenol B [PMID 34186270]; CGP 52608 [PMID 28238834]; Glucose [PMID 10026205]; S-(1,2-dichlorovinyl)-L-cysteine [PMID 35811015]; aflatoxin B1 [PMID 30157460]; arsenite(3-) [PMID 32406909]; atrazine [PMID 22378314, 31315571]; beauvericin [PMID 32407736]; benzo[a]pyrene [PMID 25435355, 25628927, 27901495]; benzo[e]pyrene [PMID 30157460]; bisphenol A [PMID 25181051, 29275510, 30903817, 31601247, 33243503, 34186270 and 2 more]; bisphenol F [PMID 34186270]; bucladesine [PMID 20823114]; cadmium atom [PMID 24067728, 24376830]; caffeine [PMID 31195006]; carbamazepine [PMID 25979313]; chloropicrin [PMID 26352163, 28476498]; cisplatin [PMID 27392435]; clozapine [PMID 34122009]; cobalt dichloride [PMID 19320972]; coumarin [PMID 35688186].
PLS3 is affected by dicrotophos [PMID 28302478]; dorsomorphin [PMID 27188386]; enniatin [PMID 32407736]; entinostat [PMID 26272509, 27188386]; enzyme inhibitor [PMID 23301498]; fonofos [PMID 22847954]; fulvestrant [PMID 31601247]; gallic acid [PMID 34408198]; haloperidol [PMID 34122009]; hydrogen peroxide [PMID 20044591]; ivermectin [PMID 32959892]; lead(0) [PMID 37386098]; lipopolysaccharide [PMID 35811015]; malathion [PMID 37047231]; medroxyprogesterone acetate [PMID 20823114]; methapyrilene [PMID 30157460]; methylmercury chloride [PMID 34089799]; nickel sulfate [PMID 18651567]; paracetamol [PMID 21420995, 29067470]; parathion [PMID 22847954]; perfluorooctane-1-sulfonic acid [PMID 25812627]; perfluorooctanoic acid [PMID 25812627, 26879310]; phenylmercury acetate [PMID 26272509, 27188386]; potassium chromate [PMID 22714537]; ribonucleotide.
PLS3 is affected by silicon dioxide [PMID 25895662]; sodium arsenite [PMID 28589171]; terbufos [PMID 22847954]; testosterone [PMID 33359661]; thapsigargin [PMID 22378314]; titanium dioxide [PMID 30910687]; trichostatin A [PMID 26272509, 27188386]; tunicamycin [PMID 22378314]; valproic acid [PMID 23179753, 23527032, 25979313, 29154799].
PLS3 is in a complex with G3BP1; RORA.